Ghrelin and the Growth Hormone Secretagogue Receptor Constitute a Novel Autocrine Pathway in Astrocytoma Motility
Ghrelin and the Growth Hormone Secretagogue Receptor Constitute a Novel Autocrine Pathway in Astrocytoma Motility. Vishwa Deep Dixit, et al. J Biol Chem. ;281(24):16681-16690. PMC2271047, F7

GHS-R translocation to the leading edge of cells and ligation with exogenous or endogenously produced ghrelin result in release of intracellular calcium and PKC activation, causing an increase in actin polymerization along with Rac activation, thereby increasing cell motility. DAG, desacyl ghrelin; PLC, phospholipase C; PI3K, phosphatidylinositol 3-kinase; PIP2, phosphatidylinositol bisphosphate; IP3, inositol trisphosphate; ER, endoplasmic reticulum.

Text mining of the figure suggests these Homo sapiens genes: GHSR, AKT1, RAC1, RAC2, RAC3, RHOG, MTG1, HSPG2, PLCE1, PLCZ1, PLCB1, PLCB2, PLCB3, PLCB4, PLCD1, PLCD3, PLCD4, PLCG1, PLCG2, PIK3CA, PIK3CB, PIK3CD, PIK3CG, PIK3R3, PIK3R4, PIK3R5, PIK3R6, PIK3R1, PIK3R2, ACTA1, ACTA2, ACTB, ACTC1, ACTG1, ACTG2, PRRT2, PRKCA, PRKCB, PRKCD, PRKCE, PRKCG, PRKCH, PRKCI, PRKCQ, PRKCZ, PRKD3
